# BCCIP
Organism: Homo sapiens

Complexes listed under this subunit:
BCCIP x3 [PDB; PDB:7kys]
TENT5C x4, BCCIP x4 [PDB; PDB:8eqb]
TENT5A, BCCIP [PDB; PDB:8exe, PDB:8exf]